Pathway figure: Neuroprotective actions of perinatal choline nutrition
Paper: Neuroprotective actions of perinatal choline nutrition. Jan Krzysztof Blusztajn, et al. Clin Chem Lab Med. ;51(3):591-599. PMC5612418, Figure 3
Text mining of the figure suggests these Homo sapiens genes: CHAT, CHDH, MTR, MTHFR, MAT1A, AHCY

Caption: Choline is used as a precursor of phosphatidylcholine, acetylcholine [in a reaction catalyzed by choline acetyltransferase (CHAT)], or betaine [in a reaction catalyzed by choline dehydrogenase (CHDH)]. The methyl groups of betaine are used by betaine:homocysteine S-methyltransferase (BHMT) to regenerate methionine from homocysteine. In an alternative pathway, catalyzed by vit. B12-requiring 5-methyltetrahydrofolate-homocysteine S-methyltransferase (MTR), methyltetrahydrofolate (5-CH3THF) is used as a methyl donor. Methionine is used as a precursor of S-adenosylmethionine (SAM) in a reaction catalyzed by methionine adenosyltransferase(s) (MAT1A). SAM is used by multiple methylating enzymes including DNA and histone methyltransferases that use SAM as a donor of methyl groups to methylate DNA at the 5-position of cytosine residues within the CpG sequences and histones at specific lysine and arginine residues. The DNA methylation state and pattern exerts a modulatory influence on expression of multiple genes (e.g. Igf2). The second product of this, and all other SAM-requiring methylation reactions, S-adenosylhomocysteine (SAH) is hydrolyzed to free homocysteine by SAH hydrolase (AHCY). The metabolic pathway linking choline to DNA and histone methylations is indicated by thick arrows.
